Possible Homo sapiens genes, matched automatically to the figure's text: PTDSS1, SERPINA1, MAN2C1, PAND1, MYH9, ACAT1, CYS1, TMED7, LINC01194, IK, PON1, CAPG, CD46

Caption: (A) & (B) present the protein-protein interaction within the selected proteins of L. borgpetersenii serovar Hardjo-bovis str. L550 whereas (C) & (D) denote the interacting partners of L. interrogans serovar Copenhageni str. Fiocruz L1-130. In PPI network, nodes denote protein and interaction between the 2 nodes denotes the edge. Significant MCODE cluster (B) and (D) denotes the genes which are involved in polysaccharide biosynthesis pathway.
Paper: An in silico approach towards identification of novel drug targets in pathogenic species of Leptospira. Reena Gupta, et al. PLoS One. 2019;14(8):e0221446. PMC6701809, F5
Pathway figure: An in silico approach towards identification of novel drug targets in pathogenic species of Leptospira
